ABHD11
Organism: Homo sapiens

Complexes listed under this subunit:
1. HT_DM_Cluster494: SLC29A2, ABHD11, SLC29A1, SLC29A3 [Compleat; PMID 22036573]